mofezolac
Ovis aries, Comparative Toxicogenomics Database, MeSH C054999

Mofezolac results in decreased activity of protein:
- PTGS1 (PMID 9777656)
